Reaction: NAD+ + (R)-1-Aminopropan-2-ol <-> NADH + H+ + Aminoacetone (SABIO-RK)
Pathways: Glycine, Serine and Threonine metabolism; Metabolic pathways
KEGG Reaction: R03759